3-hydroxykynurenine
Rattus norvegicus, Comparative Toxicogenomics Database, MeSH C005045

Interactions in context:
- [KMO protein results in increased hydroxylation of Kynurenine] which results in increased chemical synthesis of 3-hydroxykynurenine (PMID 32243540)

Effects on cell and tissue processes:
- [Cannabidiol affects kynurenine metabolic process] which results in decreased secretion of 3-hydroxykynurenine, in Hypothalamus, Cell Line (PMID 31941059)
- [cannabigerol affects kynurenine metabolic process] which results in decreased abundance of 3-hydroxykynurenine, in Hypothalamus, Cell Line (PMID 31941059)
